Complex: Filamin A homodimer
Organism: Homo sapiens
Complex Portal accession: CPX-122
Also called: Actin-binding protein 280 homodimer
Assembly: Homodimer

Homodimeric actin cross-linking proteins that organize the actin cytoskeleton and maintain extracellular matrix connections by anchoring actin filaments to transmembrane receptors. By cross-linking and anchoring actin filaments, filamins stabilize the plasma membrane, provide cellular cortical rigidity, and contribute to the mechanical stability of the plasma membrane and the cell cortex. FLNa-actin networks behave as weak elastic solids under low shear stress due to the flexible nature of actin-FLNa crosslinks, yet can support large shear stresses and have pronounced nonlinear strain-stiffening behaviors. High avidity binding to F-actin due to dimerization and multiple binding to F-actin through FLNa ABD and rod 1 confers strain-stiffening on actin networks. FLNa dimers also interact with transmembrane proteins, cytoskeletal proteins, and intracellular signaling proteins and are therefore involved in stabilization and regulation of plasma membrane and intracellular signaling.

Properties: Consists of two 280 kDa subunits that self-associate via the ultimate C-terminal domain (domain 24) to form a 160nm long V-shape semi-flexible strand.

Gene Ontology: actin filament binding (GO:0051015); actin cytoskeleton organization (GO:0030036)

Components:
1. FLNA (Filamin-A, UniProt P21333), 2 copies

Disease: breast and colon cancers; cardiac valvular dystrophy; oto-palato-digital (OPD) spectrum disorders; periventricular heterotopia
Reactome: R-HSA-5669251, R-HSA-5669252
PDB structures: 2j3s, 3hor, 3rgh, 3cnk, 2wfn, 3hoc
Evidence: physical interaction evidence used in manual assertion (ECO:0000353); intact:EBI-6377741